ytbD to ytbE operon
Bacillus subtilis 168, SubtiWiki

Genes in order:
1. ytbD (BSU_29040): unknown
2. ytbE (BSU_29050): putative aldo/keto reductase
